Organism: Escherichia coli O139:H28 (strain E24377A / ETEC)

Sub-pathway: L-tryptophan from chorismate
Step 5 of 5: Tryptophan synthase alpha chain, gene trpA (EcE24377A_1459), UniProt A7ZL78, EC 4.2.1.20
  (1S,2R)-1-C-(indol-3-yl)glycerol 3-phosphate + L-serine = D-glyceraldehyde 3-phosphate + L-tryptophan + H2O [RHEA:10532]
  Function: The alpha subunit is responsible for the aldol cleavage of indoleglycerol phosphate to indole and glyceraldehyde 3-phosphate.
  Evidence for the pathway: by sequence model
Step 5 of 5: Tryptophan synthase beta chain, gene trpB (EcE24377A_1460), UniProt A7ZL79, EC 4.2.1.20
  (1S,2R)-1-C-(indol-3-yl)glycerol 3-phosphate + L-serine = D-glyceraldehyde 3-phosphate + L-tryptophan + H2O [RHEA:10532]
  Cofactors: pyridoxal 5'-phosphate
  Evidence for the pathway: by sequence model

Pathway: L-tryptophan biosynthesis (amino-acid biosynthesis) in Escherichia coli O139:H28 (strain E24377A / ETEC).
